# amino-acid N-acetyltransferase
KEGG ortholog K00618
Symbol: ARG2
EC: 2.3.1.1

## Reactions catalysed
* Acetyl-CoA + L-Glutamate <=> CoA + N-Acetyl-L-glutamate (R00259)

## Pathways
* Arginine biosynthesis (map00220)
* Metabolic pathways (map01100)
* Biosynthesis of secondary metabolites (map01110)
* 2-Oxocarboxylic acid metabolism (map01210)
* Biosynthesis of amino acids (map01230)

## Modules
* Ornithine biosynthesis, glutamate => ornithine (M00028)

## Functional classification
* Enzymes > 2. Transferases > 2.3  Acyltransferases > 2.3.1  Transferring groups other than aminoacyl groups > 2.3.1.1  amino-acid N-acetyltransferase

## Genes in model organisms
* Saccharomyces cerevisiae (budding yeast): ARG2
* Schizosaccharomyces pombe (fission yeast): arg6

## Cross-references
* COG: COG5630
* GO: 0004042

## References
* Abadjieva A et al. A new yeast metabolon involving at least the two first enzymes of arginine biosynthesis: acetylglutamate synthase activity requires complex formation with acetylglutamate kinase. J Biol Chem 276:42869-80 (2001) doi:10.1074/jbc.M103732200
